Equation: a ribonucleotidyl-ribonucleotide-RNA + H2O = a 3'-end 3'-phospho-ribonucleotide-RNA + a 5'-end dephospho-ribonucleoside-RNA + H(+)
Left side:
- a ribonucleotidyl-ribonucleotide-RNA: GENERIC:17355; reactive part ribonucleotide-ribonucleotide residue (CHEBI:173118)
- H2O [water]: CHEBI:15377; formula H2O, charge 0; SMILES O
Right side:
- a 3'-end 3'-phospho-ribonucleotide-RNA: GENERIC:10463; reactive part a 3'-terminal ribonucleotide 3'-phosphate residue (CHEBI:83062)
- a 5'-end dephospho-ribonucleoside-RNA: GENERIC:13936; reactive part 5'-end 5'-dephospho ribonucleotide residue (CHEBI:138284)
- H(+) [hydron]: CHEBI:15378; formula H, charge 1; SMILES [H+]
Reaction SMILES (left to right): *O[C@H]1[C@@H](O)[C@H](*)O[C@@H]1COP(=O)([O-])O[C@H]1[C@@H](O)[C@H](*)O[C@@H]1COP(*)(=O)[O-].[H]O[H]>>*[C@@H]1O[C@H](COP(*)(=O)[O-])[C@@H](OP(=O)([O-])[O-])[C@H]1O.*O[C@H]1[C@@H](O)[C@H](*)O[C@@H]1CO.[H+]
Status: approved, chemically balanced.

Enzymes curated in Swiss-Prot (51 proteins, 34 organisms):
- Bovine viral diarrhea virus (strain CP7) (BVDV) (Mucosal disease virus): (Q96662; physiological direction left-to-right; experimental; PMID:22579253)
- Drosophila melanogaster (Fruit fly): Arlr (Q9VZ49; physiological direction left-to-right; experimental; PMID:28139767)
- Homo sapiens (Human): RNASET2 (O00584; physiological direction right-to-left; experimental; PMID:22735700, PMID:31778653, PMID:38697119); FASTKD5 (Q7L8L6; physiological direction left-to-right; curator inference; PMID:40637235)
- Momordica charantia (Bitter gourd) (Balsam pear): MC1 (P23540; experimental; PMID:10964705)
- Antirrhinum hispanicum (Snapdragon) (Antirrhinum glutinosum): S2 (Q38716; by sequence model); S4 (Q38717; by sequence model)
- Arabidopsis thaliana (Mouse-ear cress): RNS1 (P42813; by sequence model); RNS2 (P42814; by sequence model); RNS3 (P42815; by sequence model)
- Aspergillus fumigatus (strain ATCC MYA-4609 / CBS 101355 / FGSC A1100 / Af293) (Neosartorya fumigata): rny1 (Q4WXZ5; by sequence model)
- Aspergillus nidulans (strain FGSC A4 / ATCC 38163 / CBS 112.46 / NRRL 194 / M139) (Emericella nidulans): rny1 (Q5B3K6; by sequence model)
- Aspergillus oryzae (strain ATCC 42149 / RIB 40) (Yellow koji mold): rntB (P10281; by sequence model)
- Aspergillus phoenicis (Aspergillus saitoi): (P19791; by sequence model)
- Bovine viral diarrhea virus (isolate NADL) (BVDV) (Mucosal disease virus): (P19711; physiological direction left-to-right; by similarity)
- Bovine viral diarrhea virus (strain SD-1) (BVDV) (Mucosal disease virus): (Q01499; physiological direction left-to-right; by similarity)
- Caenorhabditis elegans: rnst-2 (O61887; by sequence model)
- Candida albicans (strain SC5314 / ATCC MYA-2876) (Yeast): RNY1-A (Q5AK94; by sequence model); RNY1-B (Q5AKB1; by sequence model)
- Candida glabrata (strain ATCC 2001 / BCRC 20586 / JCM 3761 / NBRC 0622 / NRRL Y-65 / CBS 138) (Yeast) (Nakaseomyces glabratus): RNY1 (Q6FP42; by sequence model)
- Danio rerio (Zebrafish) (Brachydanio rerio): rnaset2 (B8XY56; physiological direction left-to-right; curator inference; PMID:21199949)
- Debaryomyces hansenii (strain ATCC 36239 / CBS 767 / BCRC 21394 / JCM 1990 / NBRC 0083 / IGC 2968) (Yeast) (Torulaspora hansenii): RNY1 (Q6BHB1; by sequence model)
- Dictyostelium discoideum (Social amoeba): ddiA (Q7M438; by sequence model)
- Eremothecium gossypii (strain ATCC 10895 / CBS 109.51 / FGSC 9923 / NRRL Y-1056) (Yeast) (Ashbya gossypii): RNY1 (Q75BW5; by sequence model)
- Kluyveromyces lactis (strain ATCC 8585 / CBS 2359 / DSM 70799 / NBRC 1267 / NRRL Y-1140 / WM37) (Yeast) (Candida sphaerica): RNY1 (Q6CRT6; by sequence model)
- Lentinula edodes (Shiitake mushroom) (Lentinus edodes): (P81296; by sequence model)
- Macaca fascicularis (Crab-eating macaque) (Cynomolgus monkey): FASTKD5 (Q95KD0; physiological direction left-to-right; by similarity)
- Mus musculus (Mouse): Rnaset2a (C0HKG5; physiological direction left-to-right; by sequence model); Rnaset2b (C0HKG6; physiological direction left-to-right; by sequence model); Fastkd5 (Q7TMV3; physiological direction left-to-right; by similarity)
- Nicotiana alata (Winged tobacco) (Persian tobacco): S-2 (P04007; by sequence model); (Q40379; by sequence model); (Q40381; by sequence model); (Q7SID5; by similarity)
- Petunia hybrida (Petunia): S3 (Q40875; by sequence model)
- Pongo abelii (Sumatran orangutan) (Pongo pygmaeus abelii): FASTKD5 (Q5RFI6; physiological direction left-to-right; by similarity)
- Pyrus pyrifolia (Chinese pear) (Pyrus serotina): (O80322; by sequence model); (O80323; by sequence model); (O80324; by sequence model); (O80325; by sequence model); (P93460; by sequence model); (Q40965; by sequence model); (Q40966; by sequence model)
- Rhizopus niveus: (P08056; by sequence model)
- Saccharomyces cerevisiae (strain ATCC 204508 / S288c) (Baker's yeast): RNY1 (Q02933; by sequence model)
- Solanum lycopersicum (Tomato) (Lycopersicon esculentum): (P80022; by sequence model); RNALX (P80196; by sequence model)
- Solanum tuberosum (Potato): (Q01796; by sequence model)
- Sus scrofa (Pig): RNASET2 (Q7M329; physiological direction left-to-right; by sequence model)
- Trichoderma viride (Hypocrea rufa): (P24657; by sequence model)
- Yarrowia lipolytica (strain CLIB 122 / E 150) (Yeast) (Candida lipolytica): RNY1 (Q6CAV7; by sequence model)

Literature: PMID:14338240, PMID:3732273, PMID:20189811, PMID:6048969

Enzyme classification: EC 4.6.1.19, ribonuclease T2
Gene Ontology function: GO:0033897 ribonuclease T2 activity
Cross-references: EcoCyc 3.1.27.5-RXN; MetaCyc 3.1.27.5-RXN
Comment: Multi-step reaction: RHEA:67796 and RHEA:68056
Rhea entry RHEA:68052.
